# BCL2/Adenovirus E1B-interacting Protein 3 (BNip3)
Organism: Homo sapiens
Source: TCDB, family

Members (2):
1. BNIP3, BNIP3L